(S)-3-Hydroxydodecanoyl-CoA
KEGG compound C05262

Properties
  Formula: C33H58N7O18P3S
  Exact mass: 965.2772
  Mol weight: 965.84

Reactions
  (S)-3-Hydroxydodecanoyl-CoA <=> 2-trans-Dodecenoyl-CoA + H2O (R04170, EC 4.2.1.17, 4.2.1.74)
  (S)-3-Hydroxydodecanoyl-CoA + NAD+ <=> 3-Oxododecanoyl-CoA + NADH + H+ (R04741, EC 1.1.1.211, 1.1.1.35)

Pathways
  Fatty acid elongation (map00062)
  Fatty acid degradation (map00071)
  Metabolic pathways (map01100)
  Fatty acid metabolism (map01212)

Modules
  Fatty acid elongation in mitochondria (M00085)
  beta-Oxidation (M00087)

Classification
  Lipids > FA  Fatty acyls > FA07 Fatty esters > FA0705 Fatty acyl CoAs

Cross-references
  PubChem: 7649
  ChEBI: 27668
  LIPIDMAPS: LMFA07050158
  J-GLOBAL: J2.755.091F
